Reaction: H+ + NADPH + 1,4-Benzoquinone <-> Unknown + NADP+ (SABIO-RK)

Rattus norvegicus: sepiapterin reductase (EC 1.1.1.153), Spr (P18297). Source: Carbonyl reductase activity of sepiapterin reductase from rat erythrocytes (PMID 3904835).
  - 1,4-Benzoquinone + NADPH + H+ => NADP+ + Unknown; tissue erythrocyte; rate law Michaelis-Menten; pH 6.4, 25 °C; Vmax/Km(1,4-Benzoquinone) 0.2333 l g^-1 s^-1, Vmax 0.000175 ± 1.667e-06 mol s^-1 g^-1, concentration(NADPH) 0.0001 M, Km(1,4-Benzoquinone) 0.00075 ± 1e-05 M